# (Gal)4 (GalNAc)3 (GlcNAc)6 (LFuc)1 (Man)3 (Neu5Ac)4
KEGG glycan G03668

Properties:
  Mass: 4292.9
  Composition: (Gal)4 (GalNAc)3 (GlcNAc)6 (LFuc)1 (Man)3 (Neu5Ac)4

Cross-references:
  CCSD
  GlyTouCan: G54158IT
  JCGGDB: JCGG-STR010343
